Aspartyl protease
Organism: Homo sapiens
Source: UniProt keyword, keyword

Members (26):
113, ASPRV1, BACE1, BACE2, CTSD, CTSE, DDI1, DDI2, ERVK-10, ERVK-18, ERVK-19, ERVK-21, ERVK-24, ERVK-25, ERVK-6, ERVK-7, ERVK-8, ERVK-9, HERV-K104, HERVK, NAPSA, PGA3, PGA4, PGA5, PGC, REN